Pro-glucagon (gene GCG, UniProt P01274, HMDBP13584)

Organism: Sus scrofa
Specific function: Plays a key role in glucose metabolism and homeostasis. Regulates blood glucose by increasing gluconeogenesis and decreasing glycolysis. A counterregulatory hormone of insulin, raises plasma glucose levels in response to insulin-induced hypoglycemia. Plays an important role in initiating and maintaining hyperglycemic conditions in diabetes.Potent stimulator of glucose-dependent insulin release. Also stimulates insulin release in response to IL6. Plays important roles on gastric motility and the suppression of plasma glucagon levels. May be involved in the suppression of satiety and stimulation of glucose disposal in peripheral tissues, independent of the actions of insulin. Has growth-promoting activities on intestinal epithelium. May also regulate the hypothalamic pituitary axis (HPA) via effects on LH, TSH, CRH, oxytocin, and vasopressin secretion. Increases islet mass through stimulation of islet neogenesis and pancreatic beta cell proliferation. Inhibits beta cell apoptosis.Stimulates intestinal growth and up-regulates villus height in the small intestine, concomitant with increased crypt cell proliferation and decreased enterocyte apoptosis. The gastrointestinal tract, from the stomach to the colon is the principal target for GLP-2 action. Plays a key role in nutrient homeostasis, enhancing nutrient assimilation through enhanced gastrointestinal function, as well as increasing nutrient disposal. Stimulates intestinal glucose transport and decreases mucosal permeability.Significantly reduces food intake. Inhibits gastric emptying in humans. Suppression of gastric emptying may lead to increased gastric distension, which may contribute to satiety by causing a sensation of fullness.May modulate gastric acid secretion and the gastro-pyloro-duodenal activity. May play an important role in intestinal mucosal growth in the early period of life.
Domains: Hormone_2 (PF00123)

Pathways:
cAMP signaling pathway (map04024); Glucagon signaling pathway (map04922); Insulin secretion (map04911); Neuroactive ligand-receptor interaction (map04080); Thermogenesis (map04714)

Associated metabolites:
Glucagon

Gene Ontology:
Biological process: adenylate cyclase-modulating G protein-coupled receptor signaling pathway; positive regulation of peptidyl-threonine phosphorylation; regulation of insulin secretion; response to activity; positive regulation of histone H3-K4 methylation; positive regulation of protein binding; positive regulation of ERK1 and ERK2 cascade; positive regulation of peptidyl-serine phosphorylation; positive regulation of protein kinase activity; positive regulation of insulin secretion involved in cellular response to glucose stimulus; positive regulation of calcium ion import; positive regulation of gluconeogenesis; protein kinase A signaling; positive regulation of bicellular tight junction assembly; negative regulation of execution phase of apoptosis; negative regulation of apoptotic process; glucose homeostasis; adenylate cyclase-activating G-protein coupled receptor signaling pathway
Cellular component: extracellular space; cytoplasm
Molecular function: glucagon receptor binding; identical protein binding; hormone activity

References:
PMID 2753890, PMID 12554744, PMID 12626323, PMID 10605628, PMID 6894800, PMID 7045833, PMID 3379036, PMID 10322410, PMID 171582